Dpysl2 (MGI:MGI:1349763)
GO-CAM causal activity model. Organism: Mus musculus.

Annotated activities:
- Dpysl2 acts causally upstream of or within regulation of neuron projection development [genetic interaction: PMID 24227739]
- Dpysl2 has protein binding; input Grik5 [physical interaction: PMID 24227739]
Other statements:
- Dpysl2 (located in axon) [direct assay: PMID 15834957]
- Dpysl2 (located in dendrite) [direct assay: PMID 15834957]
- Dpysl2 (located in mitochondrion (part of brain)) [high throughput direct assay: PMID 14651853]
- Dpysl2 (located in mitochondrion (part of heart)) [high throughput direct assay: PMID 14651853]
- Dpysl2 (located in mitochondrion (part of liver)) [high throughput direct assay: PMID 14651853]
- Dpysl2 (located in mitochondrion (part of metanephros)) [high throughput direct assay: PMID 14651853]
- Dpysl2 (located in neuronal cell body) [direct assay: PMID 15834957]